Organism: Saccharomyces cerevisiae
Source: UbiBrowser, known E3 ligase substrates

Substrates (4):
- CPS1 (Gly-Xaa carboxypeptidase): PMID 22199232
- PEP12 (SNAP receptor PEP12): PMID 22199232
- PPN1 (endopolyphosphatase): PMID 22199232
- TLG1 (Tlg1p): PMID 22199232

E3 family: RING
E3 ubiquitin ligase: TUL1 (ubiquitin-protein ligase TUL1)
